Increased SARS-CoV-2 production leads to Increase, Cell death
Key event relationship 2488, AOP-Wiki
Upstream event: Increased SARS-CoV-2 production
Downstream event: Increase, Cell death

Part of:
- Binding of SARS-CoV-2 to ACE2 leads to hyperinflammation (via cell death) (AOP 468)